# Q80YQ1
Organism: Mus musculus

Receptors in cell-cell communication lists:
- A0A0A6YXN8: listed by OmniPath ligrecextra
- A0A0R4J0I9: listed by OmniPath ligrecextra; PMID 7775583, 14991768, 9045712
- A0A2R8W6P0: listed by OmniPath ligrecextra; stimulation; PMID 11980922, 8550562, 10397731, 15842360, 9169439
- Cd36 (Platelet glycoprotein 4): listed by OmniPath ligrecextra; stimulation; PMID 1379600, 10487979, 23640500, 10772961
- Itga2b (Integrin alpha-IIb): listed by OmniPath ligrecextra; stimulation; PMID 2478219, 9169439
- Itga3 (Integrin alpha-3): listed by OmniPath ligrecextra; stimulation; PMID 10196234
- Itga6 (Integrin alpha-6): listed by OmniPath ligrecextra; stimulation; PMID 12909644
- Itgb1 (Integrin beta-1): listed by OmniPath ligrecextra; stimulation; PMID 15292271, 10196234
- Itgb3 (Integrin beta-3): listed by OmniPath ligrecextra; stimulation; PMID 14963009, 2478219, 9169439
- Lrp5 (Low-density lipoprotein receptor-related protein 5): listed by OmniPath ligrecextra; PMID 7775583
- Q792F9: listed by OmniPath ligrecextra; stimulation; PMID 14699013
- Q91YU7: listed by OmniPath ligrecextra; stimulation; PMID 21900405, 22943793, 8349738
- Scarb1 (Scavenger receptor class B member 1): listed by OmniPath ligrecextra; PMID 32196115
- Sdc1 (Syndecan-1): listed by OmniPath ligrecextra; stimulation; PMID 11257118, 1969657
- Sdc4 (Syndecan-4): listed by OmniPath ligrecextra; stimulation; PMID 32196115, 17879962
- Sirpa (Tyrosine-protein phosphatase non-receptor type substrate 1): listed by OmniPath ligrecextra
- Tgfb1 (Transforming growth factor beta-1 proprotein): listed by OmniPath ligrecextra; stimulation; PMID 21900405, 1550960, 22943793, 8349738
- Tgfb2 (Transforming growth factor beta-2 proprotein): listed by OmniPath ligrecextra; stimulation; PMID 21900405, 22943793, 8349738
- Tnfrsf11b (Tumor necrosis factor receptor superfamily member 11B): listed by OmniPath ligrecextra; PMID 15799029